saframycin Mx1 biosynthetic gene cluster from Myxococcus xanthus (MIBiG BGC0002706)

Organism: Myxococcus xanthus (NCBI taxon 34)
Biosynthetic class: NRPS, Type I
Locus: U24657.1, positions 138-14016
Annotation: completeness unknown, quality questionable.

Compounds
- saframycin Mx1: C29H38N4O9, 586.2639 Da; SMILES O=C1C([C@H](CNC([C@@H](C)N)=O)N2[C@@H](O)[C@](N(C)[C@]([C@@]23[H])([H])C4=C5C(O)=C(C)C(OC)=C4O)([H])[C@H]5OC)=C(C3)C(C(C)=C1OC)=O; bioactivity: Antibiotic (antibacterial); structure evidence: Other (HPLC) [doi:10.1099/13500872-141-8-1793]; NMR [doi:10.7164/antibiotics.41.993]; database ids npatlas:NPA033327

Genes, in cluster order
- safB (AAC44128.1): saframycin Mx1 synthetase B. predicted role: biosynthetic; domain order CAL_domain - PKS_PP - Condensation_LCL - AMP-binding - PCP
- safA (AAC44129.1): saframycin Mx1 synthetase A. predicted role: biosynthetic; domain order Condensation_LCL - AMP-binding - PCP - Condensation_LCL - AMP-binding - PCP - TD
- safC (AAC44130.1): putative O-methyltransferase. predicted role: biosynthetic, additional; domains Methyltransf_3, PCMT

References: PMID 7551044, doi:10.1099/13500872-141-8-1793, doi:10.7164/antibiotics.41.993